D-Asparagine (cpd01308) in ModelSEED biochemistry

formula C4H8N2O3, charge 0, mass 132.0; SMILES NC(=O)C[C@@H]([NH3+])C(=O)[O-]; InChIKey DCXYFEDJOCDNAF-UWTATZPHSA-N

Synonyms: (2R)-4-amino-2-ammonio-4-oxobutanoate; (2R)-4-amino-2-azaniumyl-4-oxobutanoate

KEGG C01905; MetaCyc CPD-3633; ChEBI 74337

Formed in:
- H+ [outside] + D-Asparagine [outside] <=> H+ [inside] + D-Asparagine [inside] (rxn05711)
- H2O [inside] + ATP [inside] + D-Asparagine [outside] => ADP [inside] + Phosphate [inside] + H+ [inside] + D-Asparagine [inside] (rxn18578, EC 3.6.3.21)
- L-Asparagine <=> D-Asparagine (rxn54636)
Consumed in:
- H2O + D-Asparagine + Sulfur-Acceptors <=> NH3 + 2 H+ + 2-Oxosuccinamate + Donor-H2 (rxn50635)